# cotF

Organism: Bacillus subtilis 168
Source: DBTBS 4.1

Genes
Genes Synonyms Direction Genome position Function COG ID
cotF
+ 4167110..4167592 COG5577M

Operon evidence: Northern blotting; upstream and downstream genes are transcribed in the opposite direction
Reference: BSORF

Promoters

Binding factor Regulation Location Absolute position Binding seq.(cis-element) Experimental evidence
SigK Promoter -43:+2 4167039..4167083 AACATCATGAACAACATTGAGCGTTGGGCATATGCTGATATGGAA Cutting S, et al. (1991): PE
SpoIIID Positive ND ND ND Eichenberger P, et al. (2004): GS AR

Terminator

Terminator sequence Absolute position Position from stop codon Free energy [kcal/mol] Downstream of
AAACAAGCAGCAAAGGAGTTCCCTTTGCTGCTATTTCTGCTGATCCTT
     >>>>>>>>>>>     <<<<<<<<<<<
4167597..4167623
5..31
-21.7
cotF
